Subunit: UGT2B7
Organism: Homo sapiens

Complexes listed under this subunit:
UGT2B7 x2 [PDB; PDB:2o6l]
UDP-glucuronosyltransferase 1A1 complex, UGT1A1-2-UGT2B7 variant: UGT2B7, UGT1A1 [ComplexPortal; PMID 14755292, 27857056]